# Srgap3 (SLIT-ROBO Rho GTPase activating protein 3)

Organism: Mus musculus
Source: PhosphoSitePlus regulatory sites

Modified sites with a known effect (1):
- S858 phosphorylation: MGRVRLRsDGAAIPR | function: enzymatic activity, induced | process: cell motility, altered | note: S858A enhanced cell migration | PMID 26499801

Protein type: GAP; GAP, Rac/Rho
UniProt: Q812A2
